Organism: Arabidopsis thaliana

Receptors in cell-cell communication lists:
NTL9 (Protein NTM1-like 9): listed by PlantPhoneDB; from IntAct; from BIOGRID

Ligand: IRX15-L
Protein name: Protein IRX15-LIKE